DEAP-C16Y peptide
Homo sapiens, Comparative Toxicogenomics Database, MeSH C000609387

DEAP-C16Y peptide results in decreased phosphorylation of protein:
- AKT1, PTK2 (PMID 26269603)

Effects on cell and tissue processes:
- DEAP-C16Y peptide results in decreased blood vessel lumenization, in Human Umbilical Vein Endothelial Cells (PMID 26269603)
- DEAP-C16Y peptide results in increased negative regulation of blood vessel endothelial cell migration, in Human Umbilical Vein Endothelial Cells (PMID 26269603)
